A compound

[Properties]
- Formula: C10H13Cl3
- Exact mass: 238.0083
- Mol weight: 239.56

This compound is Plocamene D.
KEGG compound C17105

[Cross-references]
- CAS: 62560-51-4
- PubChem: 96023578
- ChEBI: 80931
- KNApSAcK: C00010454
- J-GLOBAL: J19.603G
